Automatic matches of the figure's words to Homo sapiens gene names (unchecked): NMB, MMD, AMH

Caption: The pathway of differential flavonoid metabolites. Blue letters represent differential metabolites. Orange letters represent enzymes in metabolic pathways. A rectangle with a particular color represented the relative content of each metabolite. As shown in the upper-right bar, the up-regulated and down-regulated metabolites were represented with red and blue, respectively. CHS: chalcone synthase C2; CHI: chalcone isomerase; F3′5′H: flavanoid 3′,5′-hydroxylase; NOMT: naringenin 7-O-methyltransferase; CYP75B3: flavonoid 3′-monooxygenase; F3H: flavanone 3-dioxygenase; FNSI: flavone synthase I; FNSII: flavone synthase II; FLS: flavonol synthase; FOM: flavone 3′-O-methyltransferase; AOMT: flavonoid 3′,5′-methyltransferase; F3OG: flavonol 3-O-glucosyltransferase; FG2: flavonol-3-O-glucoside L-rhamnosyltransferase; OMT2: quercetin 3-O-methyltransferase.
Paper: Comparative Analysis of Flavonoid Metabolites in Foxtail Millet (Setaria italica) with Different Eating Quality. Yakun Zhang, et al. Life (Basel). 2021 Jun;11(6):578. PMC8235519, F8
Pathway figure: Comparative Analysis of Flavonoid Metabolites in Foxtail Millet (Setaria italica) with Different Eating Quality
